Tyrosine Metabolism (SMP0000006, PW000142)

Organism: Homo sapiens
Category: Metabolite Pathway / Metabolic

Description:
The tyrosine metabolism pathway describes the many ways in which tyrosine is catabolized or transformed to generate a wide variety of biologically important molecules. In particular, tyrosine can be metabolized to produce hormones such as thyroxine and triiodothyronine or it can be metabolized to produce neurotransmitters such as L-DOPA, dopamine, adrenaline, or noradrenaline. Tyrosine can also serve as a precursor of the pigment melanin and for the formation of Coenzyme Q10. Additionally, tyrosine can be catabolized all the way down into fumarate and acetoacetate. This particular pathway for tyrosine degradation starts with an alpha-ketoglutarate-dependent transamination reaction of tyrosine, which is mediated through the enzyme known as tyrosine transaminase. This process generates p-hydroxyphenylpyruvate. This aromatic acid is then acted upon by p-hydroxylphenylpyruvate-dioxygenase which generates the compound known as homogentisic acid or homogentisate (2,5-dihydroxyphenyl-1-acetate). In order to split the aromatic ring of homogentisate, a unique dioxygenase enzyme known as homogentisic acid 1,2-dioxygenase is required. Through this enzyme, maleylacetoacetate is created from the homogentisic acid precursor. The accumulation of excess homogentisic acid and its oxide (named alkapton) in the urine of afflicted individuals can lead to a condition known as alkaptonuria. This genetic condition, also known as an inborn error of metabolism or IEM, occurs if there are mutations in the homogentisic acid 1,2-dioxygenase gene. After the breakdown of homogentisate is achieved, maleylacetoacetate is then attacked by the enzyme known as maleylacetoacetate-cis-trans-isomerase, which generates fumarylacetate. This isomerase catalyzes the rotation of the carboxyl group created from the hydroxyl group via oxidation. This cis-trans-isomerase uses glutathione as a coenzyme or cofactor. The resulting product, fumarylacetoacetate, is then split into acetoactate and fumarate via the enzyme known as fumarylacetoacetate-hydrolase through the addition of a water molecule. Through this set of reactions fumarate and acetoacetate (3-ketobutyroate) are liberated. Acetoacetate is a ketone body, which is activated with succinyl-CoA, and thereafter it can be converted into acetyl-CoA, which in turn can be oxidized by the citric acid cycle (also known as the TCA cycle) or used for fatty acid synthesis. Other aspects of tyrosine metabolism include the generation of catecholamines. In this process, the enzyme known as tyrosine hydroxylase (or AAAH or TYH) catalyzes the conversion of tyrosine to L-DOPA. The L-DOPA can then be converted via the enzyme DOPA decarboxylase (DDC) to dopamine. Dopamine can then be converted to 3-methoxytyramine via the action of catechol-O-methyltransferase (COMT). Dopamine can also be converted to norepinephrine (noradrenaline) through the action of the enzyme known as dopamine beta hydroxylase (DBH). Norepinephrine can then be converted to epinephrine (adrenaline) through the action of phenyethanolamine N-methyltransferase (PNMT). Catecholamines such as L-DOPA, dopamine and methoxytyramine are produced mainly by the chromaffin cells of the adrenal medulla and by neuronal cells found in the brain. For example, dopamine, which acts as a neurotransmitter, is mostly produced in neuronal cell bodies in the ventral tegmental area and the substantia nigra while epinephrine is produced in neurons in the human brain that express PMNT. Catecholamines typically have a half-life of a few minutes in the blood. They are typically degraded via catechol-O-methyltransferases (COMT) or by deamination via monoamine oxidases (MAO). Another important aspect of tyrosine metabolism includes the production of melanin. Melanin is produced through a mechanism known as melanogenesis, a process that involves the oxidation of tyrosine followed by the polymerization of these oxidation by-products. Melanin pigments are produced in a specialized group of cells known as melanocytes. There are three types of melanin: pheomelanin, eumelanin, and neuromelanin of which eumelanin is the most common. Melanogenesis, especially in the skin, is initiated through the exposure to UV light. Melanin is the primary pigment that determines skin color. Melanin is also found in hair and the pigmented tissue underlying the iris. The first step in the synthesis for both eumelanins and pheomelanins is the conversion of tyrosine to dopaquinone by the enzyme known as tyrosinase. The resulting dopaquinone can combine with cysteine to produce cysteinyldopa, which then polymerizes to form pheomelanin. Dopaquinone can also form lecuodopachrome, which then can be converted to dopachrome (a cyclization product) and this eventually becomes eumelanin. Tyrosine plays a critical role in the synthesis of thyroid hormones. Thyroid hormones are produced and released by the thyroid gland and include triiodothyronine (T3) and thyroxine (T4). These two hormones are responsible for regulating metabolism. Thyroxine was discovered and isolated by Edward Calvin Kendall in 1915. Thyroid hormones are produced by the follicular cells of the thyroid gland through the action of thyroperoxidase, which iodinates reactive tyrosine residues on thyroglobulin. Proteolysis of the thyroglobulin in cellular lysosomes releases the small molecule thyroid hormones. In mammals, tyrosine can be formed from dietary phenylalanine by the enzyme phenylalanine hydroxylase, found in large amounts in the liver. Phenylalanine is considered an essential amino acid, while tyrosine (which can be endogenously synthesized) is not. In plants and most microbes, tyrosine is produced via prephenate, an intermediate that is produced as part of the shikimate pathway.

Proteins:
Amiloride-sensitive amine oxidase [copper-containing] (AOC1, P19801); Phenylethanolamine N-methyltransferase (PNMT, P11086); Amine oxidase [flavin-containing] A (MAOA, P21397); Homogentisate 1,2-dioxygenase (HGD, Q93099); Maleylacetoacetate isomerase (GSTZ1, O43708); 3-hydroxyanthranilate 3,4-dioxygenase (HAAO, P46952); Tyrosinase (TYR, P14679); Macrophage migration inhibitory factor (MIF, P14174); Catechol O-methyltransferase (COMT, P21964); Aspartate aminotransferase, cytoplasmic (GOT1, P17174); Aromatic-L-amino-acid decarboxylase (DDC, P20711); Aldehyde dehydrogenase, dimeric NADP-preferring (ALDH3A1, P30838); Dopamine beta-hydroxylase (DBH, P09172); Fumarylacetoacetase (FAH, P16930); L-dopachrome tautomerase (DCT, P40126); Alcohol dehydrogenase 1A (ADH1A, P07327)

Metabolites:
2-Hydroxy-3-(4-hydroxyphenyl)propenoic acid; 3,4-Dihydroxybenzeneacetic acid; 3,4-Dihydroxymandelaldehyde; 3,4-Dihydroxymandelic acid; 3,4-Dihydroxyphenylacetaldehyde; 3,4-Dihydroxyphenylglycol; 3-Methoxy-4-hydroxyphenylglycolaldehyde; 3-Methoxytyramine; 4-Fumarylacetoacetic acid; 4-Hydroxyphenylpyruvic acid; 4a-Hydroxytetrahydrobiopterin; 5,6-Dihydroxyindole; 5,6-Dihydroxyindole-2-carboxylic acid; Acetoacetic acid; Ammonia; Ascorbic acid; Carbon dioxide; Dehydroascorbic acid; Dopamine; Dopaquinone; Epinephrine; Fumaric acid; Guaiacol; Homogentisic acid; Homovanillic acid; Homovanillin; Hydrogen Ion; Hydrogen peroxide; Indole-5,6-quinone; L-Aspartic acid; L-Dopa; L-Dopachrome; L-Glutamic acid; L-Tyrosine; Leucodopachrome; Maleylacetoacetic acid; Melanin; Metanephrine; Methylamine; NAD; NADH; NADP; NADPH; Norepinephrine; Normetanephrine; Oxalacetic acid; Oxoglutaric acid; Oxygen; Pyrocatechol; S-Adenosylhomocysteine; S-Adenosylmethionine; Tetrahydrobiopterin; Tyramine; Vanillylmandelic acid; Vanylglycol; Water; p-Hydroxyphenylacetic acid

Reactions and transport:
1. L-Tyrosine => Tyramine + Carbon dioxide; catalyst: Aromatic-L-amino-acid decarboxylase (DDC); EC 4.1.1.28; in Cytosol
2. Oxygen + Tyramine + Water => Homovanillin + Ammonia + Hydrogen peroxide; catalyst: Amiloride-sensitive amine oxidase [copper-containing] (AOC1); EC 1.4.3.22; in Cytosol
3. Homovanillin + NADP + Water => NADPH + p-Hydroxyphenylacetic acid; catalyst: Aldehyde dehydrogenase, dimeric NADP-preferring (ALDH3A1); EC 1.2.1.5; in Cytosol
4. Water + Homovanillin + NAD => Homovanillic acid + Hydrogen Ion + NADH; catalyst: Aldehyde dehydrogenase, dimeric NADP-preferring (ALDH3A1); EC 1.2.1.5; in Cytoplasm
5. Oxygen + Tyramine + Water => Homovanillin + Ammonia + Hydrogen peroxide; catalyst: Amine oxidase [flavin-containing] A (MAOA); EC 1.4.3.4; in Cytosol
6. Oxygen + Tyramine => Water + Dopamine; catalyst: Tyrosinase (TYR); EC 1.14.18.1; in Cell Membrane
7. Oxygen + Dopamine + Water => 3,4-Dihydroxyphenylacetaldehyde + Ammonia + Hydrogen peroxide; catalyst: Amine oxidase [flavin-containing] A (MAOA); EC 1.4.3.4; in Mitochondrial Outer Membrane
8. Water + NAD + 3,4-Dihydroxyphenylacetaldehyde => Hydrogen Ion + 3,4-Dihydroxybenzeneacetic acid + NADH; catalyst: 3,4-Dihydroxyphenylacetaldehyde (HAAO); EC 1.13.11.6; in Cytoplasm
9. 3,4-Dihydroxybenzeneacetic acid + Guaiacol => Homovanillic acid + Pyrocatechol; catalyst: Catechol O-methyltransferase (COMT); EC 2.1.1.6; in Cytoplasm
10. Dopamine + Guaiacol => 3-Methoxytyramine + Pyrocatechol; catalyst: Catechol O-methyltransferase (COMT); EC 2.1.1.6; in Cytoplasm
11. 3-Methoxytyramine + Oxygen + Water => Ammonia + Hydrogen peroxide + Homovanillin; catalyst: Amine oxidase [flavin-containing] A (MAOA); EC 1.4.3.4; in Mitochondrial Outer Membrane
12. Oxygen + Ascorbic acid + Dopamine => Norepinephrine + Dehydroascorbic acid + Water; catalyst: Dopamine beta-hydroxylase (DBH); EC 1.14.17.1; in Cell Membrane
13. Norepinephrine + Oxygen + Water => Ammonia + Hydrogen peroxide + 3,4-Dihydroxymandelaldehyde; catalyst: Amine oxidase [flavin-containing] A (MAOA); EC 1.4.3.4; in Cytosol
14. NAD + 3,4-Dihydroxymandelaldehyde => 3,4-Dihydroxyphenylglycol + NADH; catalyst: Alcohol dehydrogenase 1A (ADH1A); EC 1.1.1.1; in Cytosol
15. 3,4-Dihydroxyphenylglycol + Guaiacol => Vanylglycol + Pyrocatechol; catalyst: Catechol O-methyltransferase (COMT); EC 2.1.1.6; in Cytosol
16. NAD + 3,4-Dihydroxymandelaldehyde + Water => 3,4-Dihydroxymandelic acid + Hydrogen Ion + NADH; catalyst: Aldehyde dehydrogenase, dimeric NADP-preferring (ALDH3A1); EC 1.2.1.5; in Cytosol
17. 3,4-Dihydroxymandelic acid + Guaiacol => Pyrocatechol + Vanillylmandelic acid; catalyst: Catechol O-methyltransferase (COMT); EC 2.1.1.6; in Cytosol
18. Norepinephrine + Guaiacol => Normetanephrine + Pyrocatechol; catalyst: Catechol O-methyltransferase (COMT); EC 2.1.1.6; in Cytosol
19. Oxygen + Normetanephrine + Water => Ammonia + Hydrogen peroxide + 3-Methoxy-4-hydroxyphenylglycolaldehyde; catalyst: Amine oxidase [flavin-containing] A (MAOA); EC 1.4.3.4; in Cytosol
20. NADP + 3-Methoxy-4-hydroxyphenylglycolaldehyde + Water => Vanillylmandelic acid + NADPH; catalyst: Aldehyde dehydrogenase, dimeric NADP-preferring (ALDH3A1); EC 1.2.1.5; in Cytosol
21. Norepinephrine + S-Adenosylmethionine => S-Adenosylhomocysteine + Epinephrine; catalyst: Phenylethanolamine N-methyltransferase (PNMT); EC 2.1.1.28; in Cytosol
22. Oxygen + Epinephrine + Water => Methylamine + Hydrogen peroxide + 3,4-Dihydroxymandelaldehyde; catalyst: Amine oxidase [flavin-containing] A (MAOA); EC 1.4.3.4; in Cytosol
23. Epinephrine + Guaiacol => Pyrocatechol + Metanephrine; catalyst: Catechol O-methyltransferase (COMT); EC 2.1.1.6; in Cytosol
24. Oxygen + Metanephrine + Water => Ammonia + Hydrogen peroxide + 3-Methoxy-4-hydroxyphenylglycolaldehyde; catalyst: Amine oxidase [flavin-containing] A (MAOA); EC 1.4.3.4; in Cytosol
25. Tyramine + Oxygen => Water + L-Dopa; catalyst: Tyrosinase (TYR); EC 1.14.18.1; in Melanosome Membrane
26. Oxygen + 2 L-Dopa => 2 Dopaquinone + 2 Water; catalyst: Tyrosinase (TYR); EC 1.14.18.1; in Cytosol
27. Dopaquinone => Leucodopachrome
28. Leucodopachrome => L-Dopachrome; in Cytosol
29. L-Dopachrome => 5,6-Dihydroxyindole-2-carboxylic acid; catalyst: L-dopachrome tautomerase (DCT); EC 5.3.3.12; in Cytosol
30. Oxygen + 2 5,6-Dihydroxyindole-2-carboxylic acid => Melanin + Water; catalyst: Tyrosinase (TYR); EC 1.14.18.1; in Cytosol
31. Oxygen + L-Dopachrome => 5,6-Dihydroxyindole + Water; catalyst: Tyrosinase (TYR); EC 1.14.18.1; in Cytosol
32. Oxygen + 5,6-Dihydroxyindole => Indole-5,6-quinone + Water; catalyst: Tyrosinase (TYR); EC 1.14.18.1; in Cytosol
33. Indole-5,6-quinone => Melanin; in Cytosol
34. Oxygen + L-Dopa + Tetrahydrobiopterin => 4a-Hydroxytetrahydrobiopterin + Dopamine; catalyst: Aromatic-L-amino-acid decarboxylase (DDC); EC 4.1.1.28; in Cytosol
35. Oxoglutaric acid + L-Tyrosine <=> 4-Hydroxyphenylpyruvic acid + L-Glutamic acid; in Cytosol
36. 4-Hydroxyphenylpyruvic acid => 2-Hydroxy-3-(4-hydroxyphenyl)propenoic acid; catalyst: Macrophage migration inhibitory factor (MIF); in Cytosol
37. 4-Hydroxyphenylpyruvic acid + Oxygen => Carbon dioxide + Homogentisic acid; in Cytosol
38. Oxygen + Homogentisic acid => Maleylacetoacetic acid; catalyst: Homogentisate 1,2-dioxygenase (HGD); EC 1.13.11.5; in Cytosol
39. Maleylacetoacetic acid => 4-Fumarylacetoacetic acid; catalyst: Maleylacetoacetate isomerase (GSTZ1); in Cytosol
40. 4-Fumarylacetoacetic acid + Water => Acetoacetic acid + Fumaric acid; catalyst: Fumarylacetoacetase (FAH); EC 3.7.1.2; in Cytosol
41. L-Aspartic acid + Oxoglutaric acid => Oxalacetic acid + L-Glutamic acid; catalyst: Aspartate aminotransferase, cytoplasmic (GOT1); in Cytosol

Linked pathways:
Thyroid Hormone Synthesis (SMP0000716) via L-Tyrosine; Phenylalanine and Tyrosine Metabolism (SMP0000008) via L-Tyrosine

References:
PMID 25635379, PMID 6577005, PMID 21633705